reduced ferredoxin:dinitrogen oxidoreductase (ATP-hydrolysing)
KEGG reaction R02802

## Equation
Nitrogen + 2 e- + 2 H+ <=> Diimine

## Compounds
- H+ (C00080, H)
- Nitrogen (C00697, N2)
- e- (C05359)
- Diimine (C05360, N2H2)

## Enzymes
- 1.18.3.1 Transferred to (EC 1.18.6.1)

## Comment
- a part of multi-step reaction (see R05185, R00002+R00067+R00153+R02802+R04782)
